iCHOv1_DG44: Taurine and hypotaurine metabolism
Organism: Cricetulus griseus
6 reactions and 1 gene.
The model file names no subsystems; reactions are grouped by the subsystem or pathway that their identifiers have in BiGG, VMH, KEGG or MetaCyc, so a group may be only a fragment of its pathway.

reaction | equation | compartment | EC | gene rule | PMID
3SALACBOXL_cho: 3-Sulfino-L-alanine carboxy-lyase | 3-Sulfino-L-alanine + 2 H+ -> CO2 + Hypotaurine; 2-Aminoethanesulfinic acid | cytosol | 4.1.1.29 | Csad | -
HYPTROX_cho: Hypotaurine oxidase | 2 Hypotaurine; 2-Aminoethanesulfinic acid + O2 -> 2 Taurine | cytosol | - | - | -
r0381: Hypotaurine:NAD+ oxidoreductase Taurine and hypotaurine metabolism EC:1.8.1.3 | H2O + Hypotaurine; 2-Aminoethanesulfinic acid + NAD+ -> H+ + NADH + Taurine | cytosol | - | - | -
3SALAOX: Cysteinesulfinic acid oxidase | 2 3-Sulfino-L-alanine + 2 H+ + O2 -> 2 L-Cysteate | cytosol | - | - | -
LCYSTCBOXL: 3-Sulfoalanine carboxy-lyase | L-Cysteate + H+ -> CO2 + Taurine | cytosol | 4.1.1.15, 4.1.1.29 | Csad | -
CYSAMO_cho: Cysteamine oxygenase | Cysteamine + O2 -> H+ + Hypotaurine; 2-Aminoethanesulfinic acid | cytosol | 1.13.11.19 | - | -